Organism: Escherichia coli O157:H7 (strain EC4115 / EHEC)

Sub-pathway: D-ribose 5-phosphate from D-ribulose 5-phosphate (non-oxidative stage)
Step 1 of 1: Ribose-5-phosphate isomerase A, gene rpiA (ECH74115_4210), UniProt B5YQA8, EC 5.3.1.6
  aldehydo-D-ribose 5-phosphate = D-ribulose 5-phosphate [RHEA:14657]
  Evidence for the pathway: by sequence model

Sub-pathway: D-ribulose 5-phosphate from D-glucose 6-phosphate (oxidative stage)
Step 2 of 3: 6-phosphogluconolactonase, gene pgl (ECH74115_0870), UniProt B5YRG5, EC 3.1.1.31
  6-phospho-D-glucono-1,5-lactone + H2O = 6-phospho-D-gluconate + H(+) [RHEA:12556]
  Function: Catalyzes the hydrolysis of 6-phosphogluconolactone to 6-phosphogluconate.
  Evidence for the pathway: by sequence model

Pathway: pentose phosphate pathway (carbohydrate degradation) in Escherichia coli O157:H7 (strain EC4115 / EHEC).
